BirA regulon
Shewanella sediminis HAW-EB3, RegPrecise 3

Biological process: Biotin biosynthesis
Effector: Biotin
Regulator family: BirA
Regulator locus tag: Ssed_4334
Regulog: BirA - Shewanellaceae
Regulator type: Transcription factor
Regulation mode: repressor
Size: 5 genes in 2 operons
Method: comparative genomics reconstruction; positions are relative to the first gene's start codon

Regulated operons:
Operon bioB-bioF-bioC-bioD
  Site: TAGTAAACC-(15)-CGTTGACAG at -99 (score 8)
  bioB (Ssed_2776): Biotin synthase (EC 2.8.1.6)
  bioF (Ssed_2775): 8-amino-7-oxononanoate synthase (EC 2.3.1.47)
  bioC (Ssed_2774): Biotin synthesis protein bioC
  bioD (Ssed_2773): Dethiobiotin synthetase (EC 6.3.3.3)
Operon bioA
  Site: CTGTCAACG-(15)-GGTTTACTA at -44 (score 8)
  bioA (Ssed_2777): Adenosylmethionine-8-amino-7-oxononanoate aminotransferase (EC 2.6.1.62)
